# Vorbipiprant sodium (USAN)
KEGG drug D12972

Properties
Formula: C26H26F3N2O3. Na
Exact mass: 494.1793
Mol weight: 494.48

Efficacy
Anti-inflammatory, Antirheumatic, Prostaglandin receptor antagonist

Targets
PTGER4

Pathways of the targets
Neuroactive ligand-receptor interaction (hsa04080)
Inflammatory mediator regulation of TRP channels (hsa04750)

Classification
Target-based classification of drugs > G Protein-coupled receptors > Rhodopsin family > Prostaglandin > PTGER4

Comment
Immunomodulator for tumors and autoimmune diseases
Chemical structure group: DG03324

Cross-references
CAS: 2502965-93-5
PubChem: 503268992
